A KEGG ortholog group

Pathways:
  Viral replication (map03240)

Functional classification:
  KEGG Orthology (KO) > Brite Hierarchies > Viral protein families > Viral proteins
  Viral proteins > dsDNA viruses > Epstein-Barr virus (Human herpesvirus 4)

This ortholog is Lymphocryptovirus DNA replication helicase.
KEGG ortholog K25246
Symbol: BBLF4, HELI
EC: 5.6.2.-

References:
  Thierry E et al. Production and characterisation of Epstein-Barr virus helicase-primase complex and its accessory protein BBLF2/3. Virus Genes 51:171-81 (2015) doi:10.1007/s11262-015-1233-6
